A human disease entry

[Genes]
* ALDH6A1 (aldehyde dehydrogenase 6 family member A1)

[Pathways]
* Valine, leucine and isoleucine degradation (hsa00280)

[Networks]
* Valine, leucine and isoleucine degradation (nt06024)

Name of this disease: Methylmalonate semialdehyde dehydrogenase deficiency
KEGG disease H02285
Category: Inherited metabolic disorder

Methylmalonate semialdehyde dehydrogenase (MMSDH) deficiency is a rare autosomal recessive disorder with varied metabolite abnormalities, including accumulation of 3-hydroxyisobutyric, 3-hydroxypropionic, and methylmalonic acids, as well as beta-alanine. Reported clinical presentations vary from a mild or uneventful clinical course. Severe developmental delay may be present. Dysmorphic facial features and congenital brain dysgenesis with intracerebral calcifications have also been described. Mutations in the ALDH6A1 gene coding for MMSDH are associated with this disease.

[Classification]
* Human diseases in ICD-11 classification > 05 Endocrine, nutritional or metabolic diseases > Metabolic disorders > Inborn errors of metabolism > 5C50  Inborn errors of amino acid or other organic acid metabolism
* Pathway-based classification of diseases > Amino acid metabolism > nt06024  Valine, leucine and isoleucine degradation

[Cross-references]
* ICD-11: 5C50.DY
* MeSH: C566402
* OMIM: 614105

[References]
* Chambliss KL et al. Molecular characterization of methylmalonate semialdehyde dehydrogenase deficiency. J Inherit Metab Dis 23:497-504 (2000) doi:10.1023/A:1005616315087
* Marcadier JL et al. Mutations in ALDH6A1 encoding methylmalonate semialdehyde dehydrogenase are associated with dysmyelination and transient methylmalonic aciduria. Orphanet J Rare Dis 8:98 (2013) doi:10.1186/1750-1172-8-98
* Sass JO et al. 3-Hydroxyisobutyrate aciduria and mutations in the ALDH6A1 gene coding for methylmalonate semialdehyde dehydrogenase. J Inherit Metab Dis 35:437-42 (2012) doi:10.1007/s10545-011-9381-x
